EC 1.11.1.12: phospholipid-hydroperoxide glutathione peroxidase (BRENDA) (part 2 of 3)
Reaction: 2 glutathione +

Diaconu, M.; Tangat, Y.; Boehm, D.; Kuehn, H.; Michelmann, H.W.; Schreiber, G.; Haidl, G.; Glander, H.J.; Engel, W.; Nayernia, K. Failure of phospholipid hydroperoxide glutathione peroxidase expression in oligoasthenozoospermia and mutations in the PHGPx gene (2006), Andrologia, 38, 152-157.
Organisms: Homo sapiens
Source tissue: bone marrow; brain; cerebellum; colon; heart; kidney; liver; lung; placenta; prostate gland; skeletal muscle; small intestine; spermatozoon; spinal cord; spleen; stomach; testis; thyroid gland; trachea; uterus
Names used: PHGPX; phospholipid hydroperoxide glutathione peroxidase

Hattori, H.; Imai, H.; Furuhama, K.; Sato, O.; Nakagawa, Y. Induction of phospholipid hydroperoxide glutathione peroxidase in human polymorphonuclear neutrophils and HL60 cells stimulated with TNF-alpha (2005), Biochem. Biophys. Res. Commun., 337, 464-473.
Organisms: Homo sapiens
Source tissue: HL-60 cell; leukocyte; neutrophil
Names used: PHGPX; phospholipid hydroperoxide glutathione peroxidase

Hattori, H.; Imai, H.; Hanamoto, A.; Furuhama, K.; Nakagawa, Y. Up-regulation of phospholipid hydroperoxide glutathione peroxidase in rat casein-induced polymorphonuclear neutrophils (2005), Biochem. J., 389, 279-287.
Organisms: Rattus norvegicus
Substrates and products: glutathione + L-alpha-phosphatidylcholine hydroperoxide -> ?
Source tissue: leukocyte; neutrophil
Names used: PHGPX; phospholipid hydroperoxide glutathione peroxidase

Januel, C.; El Hentati, F.; Carreras, M.; Arthur, J.R.; Calzada, C.; Lagarde, M.; Vericel, E. Phospholipid-hydroperoxide glutathione peroxidase (GPx-4) localization in resting platelets, and compartmental change during platelet activation (2006), Biochim. Biophys. Acta, 1761, 1228-1234.
Organisms: Homo sapiens
Substrates and products: glutathione + L-alpha-phosphatidylcholine hydroperoxide -> ?
Inhibitors (-): iodoacetate (2 mM, complete inhibition)
Specific activity: 0.0038 µmol/min/mg (crude platelet homogenate); 0.0048 µmol/min/mg (cytosolic fraction); 0.006 µmol/min/mg (mitochondrial fraction); 0.0096 µmol/min/mg (membrane fraction)
Localisation: cytosol; membrane; mitochondrion
Source tissue: blood platelet (resting blood platelet); erythrocyte
Subunits: monomer (1 * 20000, non-mitochondrial S-form of the enzyme); monomer (1 * 23000, mitochondrial L-form of the enzyme)
Molecular weight: 20000 Da (1 * 20000, non-mitochondrial S-form of the enzyme); 23000 Da (1 * 23000, mitochondrial L-form of the enzyme)
Names used: GPx-4

Puglisi, R.; Tramer, F.; Carlomagno, G.; Gandini, L.; Panfili, E.; Stefanini, M.; Lenzi, A.; Mangia, F.; Boitani, C. PHGPx in spermatogenesis: how many functions? (2005), Contraception, 72, 291-293.
Organisms: Rattus norvegicus
Localisation: cytosol; mitochondrion; nucleus
Source tissue: testis
Molecular weight: 20000 Da (mitochondrial and cytosolic enzyme form, SDS-PAGE); 34000 Da (nucleic enzyme form, SDS-PAGE)
Names used: PHGPX; phospholipid hydroperoxide glutathione peroxidase

Lapointe, J.; Kimmins, S.; Maclaren, L.A.; Bilodeau, J.F. Estrogen selectively up-regulates the phospholipid hydroperoxide glutathione peroxidase in the oviducts (2005), Endocrinology, 146, 2583-2592.
Organisms: Bos taurus
Protein: GPX4 (Q9N2J2)
Substrates and products: glutathione + L-alpha-phosphatidylcholine hydroperoxide -> ?
Activators (+): 17-beta-estradiol (causes increase in GPx-4 activity)
Localisation: membrane
Source tissue: oviduct epithelium
Names used: GPx-4; PHGPX; phospholipid hydroperoxide glutathione peroxidase

Steinbrenner, H.; Bilgic, E.; Alili, L.; Sies, H.; Brenneisen, P. Selenoprotein P protects endothelial cells from oxidative damage by stimulation of glutathione peroxidase expression and activity (2006), Free Radic. Res., 40, 936-943.
Organisms: Homo sapiens
Substrates and products: glutathione + tert-butylhydroperoxide -> ?
Cofactors: glutathione
Activators (+): selenoprotein P (2 nM, 3fold stimulation of activity after 24h); Sodium selenite (100 nM, 3fold stimulation of activity after 24h)
Inhibitors (-): Mercaptosuccinate (0.1 mM)
Localisation: cytosol
Source tissue: endothelial cell line
Names used: GPX; phospholipid hydroperoxide glutathione peroxidase

Dash, B.; Metz, R.; Huebner, H.J.; Porter, W.; Phillips, T.D. Molecular characterization of phospholipid hydroperoxide glutathione peroxidases from Hydra vulgaris (2006), Gene, 381, 1-12.
Organisms: Hydra vulgaris
Protein: Q072C7 (mitochondrial enzyme)
Substrates and products: glutathione + lipid hydroperoxide -> glutathione disulfide + lipid + H2O
Localisation: mitochondrion
Molecular weight: 21480 Da (calculated from sequence of cDNA)
Names used: GPx41 (mitochondrial form); PHGPX; phospholipid hydroperoxide glutathione peroxidase

Schneider, M.; Vogt Weisenhorn, D.M.; Seiler, A.; Bornkamm, G.W.; Brielmeier, M.; Conrad, M. Embryonic expression profile of phospholipid hydroperoxide glutathione peroxidase (2006), Gene Expr. Patterns, 6, 489-494.
Organisms: Mus musculus
Substrates and products: glutathione + lipid hydroperoxide -> glutathione disulfide + lipid + H2O
Localisation: cytosol; mitochondrion (only in testicle); nucleus (only in testicle)
Source tissue: adrenal gland; bone; gut epithelium; heart; kidney; liver; lung; olfactory epithelium; pancreas; skin; spleen; sternal cartilage; submandibular gland; testis; thymus; tongue
Names used: PHGPX; phospholipid hydroperoxide glutathione peroxidase

Liu, J.; Du, J.; Zhang, Y.; Sun, W.; Smith, B.J.; Oberley, L.W.; Cullen, J.J. Suppression of the malignant phenotype in pancreatic cancer by overexpression of phospholipid hydroperoxide glutathione peroxidase (2006), Hum. Gene Ther., 17, 105-116.
Organisms: Homo sapiens
Substrates and products: glutathione + lipid hydroperoxide -> glutathione disulfide + lipid + H2O
Localisation: mitochondrion (L-form of the enzyme)
Source tissue: pancreatic cancer cell
Cloning: expressed in MIA PaCa-2 and AsPC-1 human pancreatic cancer cells
Application: medicine (tumor growth inhibitor)
Names used: PHGPX; phospholipid hydroperoxide glutathione peroxidase

Cossio-Bayugar, R.; Miranda, E.; Holman, P.J. Molecular cloning of a phospholipid-hydroperoxide glutathione peroxidase gene from the tick, Boophilus microplus (Acari: Ixodidae) (2005), Insect Biochem. Mol. Biol., 35, 1378-1387.
Organisms: Rhipicephalus microplus
Protein: PHGPx (Q2XW19) (cattle tick)
Metals and ions: Se (TGA-encoded selenocysteine at residue 46 and active site residues Gln82 and Trp135 that interact with the selenocysteine)
Names used: PHGPX

Imai, H.; Saito, M.; Kirai, N.; Hasegawa, J.; Konishi, K.; Hattori, H.; Nishimura, M.; Naito, S.; Nakagawa, Y. Identification of the positive regulatory and distinct core regions of promoters, and transcriptional regulation in three types of mouse phospholipid hydroperoxide glutathione peroxidase (2006), J. Biochem., 140, 573-590.
Organisms: Mus musculus
Substrates and products: glutathione + lipid hydroperoxide -> glutathione disulfide + lipid + H2O
Localisation: cytosol; mitochondrion; nucleus
Source tissue: brain; fibroblast; fibrosarcoma cell; heart; intestine; kidney; L929 cell; liver; lung; ovary; spleen; testis; uterus
Names used: GPx4; PHGPX; phospholipid hydroperoxide glutathione peroxidase

Maiorino, M.; Roveri, A.; Benazzi, L.; Bosello, V.; Mauri, P.; Toppo, S.; Tosatto, S.C.; Ursini, F. Functional interaction of phospholipid hydroperoxide glutathione peroxidase with sperm mitochondrion-associated cysteine-rich protein discloses the adjacent cysteine motif as a new substrate of the selenoperoxidase (2005), J. Biol. Chem., 280, 38395-38402.
Organisms: Rattus norvegicus
Protein: Gpx4 (P36970)
Substrates and products: glutathione + QKSPCCPKSP -> ?; KKSQCCQQKT + H2O2 -> KKSQ-L-cystinyl-QQKT + 2 H2O; KPPCCPPK + H2O2 -> KPP-L-cystinyl-PPK + 2 H2O; PKPPCCPPKP + H2O2 -> PKPP-L-cystinyl-PPKP + 2 H2O; PKSPCCPPKP + H2O2 -> PKSP-L-cystinyl-PPKP + 2 H2O; PKSPCCPPKS + H2O2 -> PKSP-L-cystinyl-PPKS + 2 H2O; PPCCPP + H2O2 -> PP-L-cystinyl-PP + 2 H2O; PPKPCCPPKP + H2O2 -> PPKP-L-cystinyl-PKP + 2 H2O; PPPPCCPPPP + H2O2 -> PPPP-L-cystinyl-PPPP + 2 H2O; QKPPCCPKSP + H2O2 -> QKPP-L-cystinyl-PKSP + 2 H2O
Cofactors: glutathione
Specific activity: 0.3 µmol/min/mg (in 0.1 M potassium phosphate, pH 7.8 with 1 mM EDTA, using 0.1 mM KKSQCCQQKT as substrate); 0.4 µmol/min/mg (in 0.1 M potassium phosphate, pH 7.8 with 1 mM EDTA, using 0.1 mM KPPCCPPK as substrate); 13.6 µmol/min/mg (in 0.1 M potassium phosphate, pH 7.8 with 1 mM EDTA, using 0.1 mM PKSPCCPPKP as substrate); 25.2 µmol/min/mg (in 0.1 M potassium phosphate, pH 7.8 with 1 mM EDTA, using 0.1 mM PPKPCCPPKP as substrate); 28.3 µmol/min/mg (in 0.1 M potassium phosphate, pH 7.8 with 1 mM EDTA, using 0.1 mM PKPPCCPPKP as substrate); 36 µmol/min/mg (in 0.1 M potassium phosphate, pH 7.8 with 1 mM EDTA, using 0.1 mM QKSPCCPKSP as substrate); 37.5 µmol/min/mg (in 0.1 M potassium phosphate, pH 7.8 with 1 mM EDTA, using 0.1 mM QKPPCCPKSP as substrate); 42 µmol/min/mg (in 0.1 M potassium phosphate, pH 7.8 with 1 mM EDTA, using 0.1 mM PKSPCCPPKS as substrate); 69 µmol/min/mg (in 0.1 M potassium phosphate, pH 7.8 with 1 mM EDTA, using 0.1 mM PPPPCCPPPP as substrate); 160.2 µmol/min/mg (in 0.1 M potassium phosphate, pH 7.8 with 1 mM EDTA, using 0.1 mM PPCCPP as substrate)
Localisation: mitochondrion
Source tissue: spermatozoon
Names used: PHGPX; phospholipid hydroperoxide glutathione peroxidase

Borchert, A.; Wang, C.C.; Ufer, C.; Schiebel, H.; Savaskan, N.E.; Kuhn, H. The role of phospholipid hydroperoxide glutathione peroxidase isoforms in murine embryogenesis (2006), J. Biol. Chem., 281, 19655-19664.
Organisms: Mus musculus
Localisation: cytosol; mitochondrion; nucleus
Source tissue: brain; heart
Names used: GPx4; phospholipid hydroperoxide glutathione peroxidase

Kriska, T.; Girotti, A.W. A thin layer chromatographic method for determining the enzymatic activity of peroxidases catalyzing the two-electron reduction of lipid hydroperoxides (2005), J. Chromatogr. B, 827, 58-64.
Organisms: Homo sapiens
Substrates and products: glutathione + cholesterol hydroperoxide -> ?; glutathione + L-alpha-phosphatidylcholine hydroperoxide -> ?
Source tissue: breast cancer cell line (COH-BR1 cells)
Cloning: expressed in tumor cell transfectant clone 7G4
Names used: GPx4; PHGPX; selenium-dependent glutathione peroxidase type-4; selenoperoxidase

Conrad, M.; Moreno, S.G.; Sinowatz, F.; Ursini, F.; Koelle, S.; Roveri, A.; Brielmeier, M.; Wurst, W.; Maiorino, M.; Bornkamm, G.W. The nuclear form of phospholipid hydroperoxide glutathione peroxidase is a protein thiol peroxidase contributing to sperm chromatin stability (2005), Mol. Cell. Biol., 25, 7637-7644.
Organisms: Mus musculus
Localisation: nucleus
Source tissue: sperm
Names used: nPHGPx; PHGPX; phospholipid hydroperoxide glutathione peroxidase; sperm nucleus-specific glutathione peroxidase

Yang, X.D.; Dong, C.J.; Liu, J.Y. A plant mitochondrial phospholipid hydroperoxide glutathione peroxidase: its precise localization and higher enzymatic activity (2006), Plant Mol. Biol., 62, 951-962.
Organisms: Raphanus sativus
Substrates and products: glutathione + H2O2 -> ?; glutathione + phosphatidylcholine hydroperoxide -> ?; glutathione + t-butyl hydroperoxide -> ?
Cofactors: glutathione
Localisation: cytosol; mitochondrion
Source tissue: leaf
Molecular weight: 18500 Da (cytosolic enzyme form, SDS-PAGE); 21500 Da (mitochondrial enzyme form, SDS-PAGE)
pH optimum: 8.5
pH range: 8-9.5
Temperature optimum: 27.5 °C
Temperature range: 10-45 °C
Cloning: expressed in Escherichia coli
Purification: Percoll step gradient and nickel affinity chromatography
Names used: PHGPX; phospholipid hydroperoxide glutathione peroxidase

Scheerer, P.; Borchert, A.; Krauss, N.; Wessner, H.; Gerth, C.; Hoehne, W.; Kuhn, H. Structural basis for catalytic activity and enzyme polymerization of phospholipid hydroperoxide glutathione peroxidase-4 (GPx4) (2007), Biochemistry, 46, 9041-9049.
Organisms: Homo sapiens
Protein: GPX4 (P36969)
Localisation: cytosol
Subunits: like the wild-type enzyme, the U46C mutant exhibits a strong tendency toward protein polymerization, which was prevented by reductants
Crystal structure: sparse matrix crystallization method, crystal structure of the catalytically active U46C mutant of human GPx4 to 1.55 A resolution
Cloning: expression of mutant enzyme U46C in Escherichia coli
Names used: GPx4; phospholipid hydroperoxide glutathione peroxidase-4

Conrad, M.; Schneider, M.; Seiler, A.; Bornkamm, G.W. Physiological role of phospholipid hydroperoxide glutathione peroxidase in mammals (2007), Biol. Chem., 388, 1019-1025.
Organisms: Homo sapiens, Mus musculus, Rattus norvegicus, Sus scrofa
Natural substrates and products: PhGPx prevents NF-kappaB activation, oxLDL-induced proliferation and linoleic acid-induced apoptosis [Sus scrofa]; PHGPx-/- mice are embryonically lethal at gestation day 7.5. PHGPx+/- mice cells show decreased life span after exposure to irradiation and increased susceptibility to oxidative and genotoxic stress [Mus musculus]
Localisation: cytosol [Rattus norvegicus]
Names used: PHGPX [Mus musculus, Homo sapiens, Rattus norvegicus, Sus scrofa]; phospholipid hydroperoxide glutathione peroxidase [Mus musculus, Homo sapiens, Rattus norvegicus, Sus scrofa]

Wang, F.; Zhou, H.; Kong, B.; Fan, J.; Chen, H.; Liu, J. Urea-induced inactivation and unfolding of recombinant phospholipid hydroperoxide glutathione peroxidase from Oryza sativa (2007), Chem. Res. Chin. Univ., 23, 562-566.
Organisms: Oryza sativa
Organic solvents: urea (with the increase of urea concentration, the residual activity of OsPHGPx decreases correspondingly. When the urea concentration is above 5.0 mol/l, there is no residual activity. The unfolding process comprises of three zones: the native base-line zone between 0 and 2. 5 mol/l urea, the transition zone between 2.5 and 5.5 mol/l urea, and the denatured base-line zone above 5.5 mol/l urea. The transition zone has a midpoint at about 4.0 mol/l urea)
Cloning: expression in Escherichia coli
Purification: recombinant enzyme
Names used: OsPHGPx

Puglisi, R.; Bevilacqua, A.; Carlomagno, G.; Lenzi, A.; Gandini, L.; Stefanini, M.; Mangia, F.; Boitani, C. Mice overexpressing the mitochondrial phospholipid hydroperoxide glutathione peroxidase in male germ cells show abnormal spermatogenesis and reduced fertility (2007), Endocrinology, 148, 4302-4309.
Organisms: Mus musculus
Protein: Gpx4 (O70325)
Source tissue: spermatocyte (PHGPx expression is tightly regulated in pachytene spermatocytes, with any spatial-temporal increase in PHGPx expression resulting in damage to spermatogenesis and eventual loss of haploid cells)
Cloning: production of a transgenic mouse line overexpressing mPHGPx in the testis during the prophase of the first meiotic division, when the endogenous mPHGPx level is markedly lower than in the postmeiotic phase. Such mPHGPx overexpression is associated with male germ apoptosis, seminiferous tubule disorganization and reduced fertility

Dabkowski, E.R.; Williamson, C.L.; Hollander, J.M. Mitochondria-specific transgenic overexpression of phospholipid hydroperoxide glutathione peroxidase (GPx4) attenuates ischemia/reperfusion-associated cardiac dysfunction (2008), Free Radic. Biol. Med., 45, 855-865.
Organisms: Mus musculus
Protein: Gpx4 (O70325) (Gpx4 (O70325): transgenic mice in which PHGPx is overexpressed solely in the mitochondrion)
Substrates and products: glutathione + L-alpha-phosphatidylcholine hydroperoxide -> ? (L-alpha-phosphatidylcholine hydroperoxide is a specific substrate of GPx4)
Localisation: mitochondrion; mitochondrion (transgenic mice in which PHGPx is overexpressed solely in the mitochondrion. Mitochondria-specific GPx4 overexpression protects cardiac contractile function and preserves electron transport chain complex activities following ischemia/reperfusion); not detected in the nucleus
Source tissue: heart
Names used: GPx4; PHGPX; phospholipid hydroperoxide glutathione peroxidase

Cejas, P.; Garcia-Cabezas, M.A.; Casado, E.; Belda-Iniesta, C.; De Castro, J.; Fresno, J.A.; Sereno, M.; Barriuso, J.; Espinosa, E.; Zamora, P.; Feliu, J.; Redondo, A.; Hardisson, D.A.; Renart, J.; Gonzalez-Baron, M. Phospholipid hydroperoxide glutathione peroxidase (PHGPx) expression is downregulated in poorly differentiated breast invasive ductal carcinoma (2007), Free Radic. Res., 41, 681-687.
Organisms: Homo sapiens
Source tissue: breast invasive ductal carcinoma cell (PHGPx expression levels are downregulated in poorly differentiated (grade 3) breast invasive ductal carcinoma. PHGPx expression levels decrease gradually with tumor grade from grade 1 to grade 3. Downregulation of PHGPx in cases that showed p53 accumulation compared with cases without p53 immunostaining is observed. PHGPx is downregulated in cases without progesterone receptors immunostaining compared with cases with PR immunostaining)
Application: medicine (PHGPx downregulation could be related with a poorer prognosis in breast invasive ductal carcinoma)
Names used: PHGPX; phospholipid hydroperoxide glutathione peroxidase

Cai, G.B.; Bae, Y.A.; Kim, S.H.; Sohn, W.M.; Lee, Y.S.; Jiang, M.S.; Kim, T.S.; Kong, Y. Vitellocyte-specific expression of phospholipid hydroperoxide glutathione peroxidases in Clonorchis sinensis (2008), Int. J. Parasitol., 38, 1613-1623.
Organisms: Clonorchis sinensis
Protein: PHGPx1 (A0SWV9), PHGPx2 (A0SWW0), PHGPx3 (A0SWW1), PHGPx4 (A0SWW2)
Source tissue: metacercaria
Cloning: expression in Escherichia coli
Names used: CsGPx1; CsGPx2; CsGPx3; CsGPx4; PHGPX

Wang, Z.; Wang, F.; Duan, R.; Liu, J.Y. Purification and physicochemical characterization of a recombinant phospholipid hydroperoxide glutathione peroxidase from Oryza sativa (2007), J. Biochem. Mol. Biol., 40, 412-418.
Organisms: Oryza sativa
Substrates and products: glutathione + 1-palmitoyl-2-(13-hydroperoxy-cis-9,trans-11-octadecadienoyl)-L-3-phosphatidylcholine -> ?; glutathione + H2O2 -> ?; glutathione + tert-butyl hydroperoxide -> ?; thioredoxin + 1-palmitoyl-2-(13-hydroperoxy-cis-9,trans-11-octadecadienoyl)-L-3-phosphatidylcholine -> ?
KM: 0.00014 mM for 1-palmitoyl-2-(13-hydroperoxy-cis-9,trans-11-octadecadienoyl)-L-3-phosphatidylcholine (cosubstrate: glutathione); 0.0362 mM for 1-palmitoyl-2-(13-hydroperoxy-cis-9,trans-11-octadecadienoyl)-L-3-phosphatidylcholine (cosubstrate: thioredoxin); 0.799 mM for H2O2 (cosubstrate: glutathione); 4.344 mM for tert-butyl hydroperoxide (cosubstrate: glutathione)
Subunits: x * 21000, recombinant enzyme containing a six-histidine tag at its N-terminus, SDS-PAGE
Molecular weight: 21000 Da (x * 21000, recombinant enzyme containing a six-histidine tag at its N-terminus, SDS-PAGE)
pH optimum: 9.3
pH range: 8-11 (pH 8.0: about 40% of maximal activity, pH 11: about 80% of maximal activity)
Temperature optimum: 27 °C
Temperature range: 10-40 °C (10°C: 80% of maximal activity, 40°C: 60% of maximal activity)
pI: 8.5 (isoelectric focusing electrophoresis)
Cloning: the entire encoding region for Oryza sativa PHGPx is expressed in Escherichia coli M15
Names used: OsPHGPx

Baek, I.J.; Seo, D.S.; Yon, J.M.; Lee, S.R.; Jin, Y.; Nahm, S.S.; Jeong, J.H.; Choo, Y.K.; Kang, J.K.; Lee, B.J.; Yun, Y.W.; Nam, S.Y. Tissue expression and cellular localization of phospholipid hydroperoxide glutathione peroxidase (PHGPx) mRNA in male mice (2007), J. Mol. Histol., 38, 237-244.
Organisms: Mus musculus
Protein: male
Source tissue: artery (smooth muscle cells); cerebellar Purkinje cell; cerebellum (white matter); epididymis; forestomach (keratinized surface epithelium); heart (parenchym); ileum; intestine (Paneth cells); jejunum; kidney; kidney (tubular epithelium); liver (parenchym); lung (parenchym); neurohypophysis (pituicytes); pancreas (exocrine portion); pituicyte; smooth muscle cell (of arteries); spleen (red pulp); stomach; submucosal gland; telencephalon; testis (PHGPx mRNA is highly expressed in spermiogenic cells and Leydig cell); thyroid gland (parafollicular cells and follicular basement membrane)
Names used: PHGPX

Baek, I.J.; Yon, J.M.; Lee, S.R.; Jin, Y.; Kim, M.R.; Ahn, B.; Hong, J.T.; Choo, Y.K.; Lee, B.J.; Yun, Y.W.; Nam, S.Y. Effects of endocrine disrupting chemicals on expression of phospholipid hydroperoxide glutathione peroxidase mRNA in rat testes (2007), J. Vet. Sci., 8, 213-218.
Organisms: Rattus norvegicus
Source tissue: testis (treatment with testosterone slightly decreases PHGPx mRNA levels in testes by the reverse transcription-polymerase chain reaction. Anti-androgenic compounds (flutamide, ketoconazole, and diethylhexyl phthalate) and estrogenic compounds (nonylphenol, octylphenol, and diethylstilbestrol) significantly upregulate PHGPx mRNA in the testes. Endocrine disrupting chemicals might have a detrimental effect on spermatogenesis via abnormal enhancement of PHGPx expression in testes)
Application: medicine (PHGPx is useful as a biomarker to screen for detrimental effects of exogenous endocrine disrupting chemicals in testes)
Names used: PHGPX

Ding, W.Q.; Lind, S.E. Phospholipid hydroperoxide glutathione peroxidase plays a role in protecting cancer cells from docosahexaenoic acid-induced cytotoxicity (2007), Mol. Cancer Ther., 6, 1467-1474.
Organisms: Homo sapiens
Source tissue: A2780/CP70 cell (knockdown of GPx-4 by small interfering RNA technique in a human ovarian cancer cell line significantly enhances the cytotoxic effect of docosahexaenoic acid in a time- and concentration-dependent manner. This cytotoxic effect of docosahexaenoic acid is reversed by pretreatment with vitamin E, suggesting that the enhanced toxicity ofGPx-4 knockdown is due to changes in the ability of the cells to handle oxidative stress); C81-61 cell (treatment with docosahexaenoic acid results in 95% decrease in GPx-4 level); HL-60 cell (treatment with docosahexaenoic acid results in 60% decrease in GPx-4 level); HT-29 cell (treatment with docosahexaenoic acid results in 90% decrease in GPx-4 level); MCF-7 cell (treatment with docosahexaenoic acid results in 90% decrease in GPx-4 level); MM1.R cell (treatment with docosahexaenoic acid results in 60% decrease in GPx-4 level); MM1.S cell (treatment with docosahexaenoic acid results in 21% decrease in GPx-4 level); PANC-1 cell (treatment with docosahexaenoic acid results in 95% decrease in GPx-4 level); RAJI cell (treatment with docosahexaenoic acid results in 85% decrease in GPx-4 level)
Names used: GPx-4

Zafiriou, M.P.; Deva, R.; Ciccoli, R.; Siafaka-Kapadai, A.; Nigam, S. Biological role of hepoxilins: upregulation of phospholipid hydroperoxide glutathione peroxidase as a cellular response to oxidative stress? (2007), Prostaglandins Leukot. Essent. Fatty Acids, 77, 209-215.
Organisms: Rattus norvegicus
Source tissue: RINm5F cell (100 nM 8(S/R)-hydroxy-11(S),12S-trans-epoxyeicosa-5Z,9E,14Z-trienoic acid upregulates phospholipid hydroperoxide glutathione peroxidase (PHGPx) mRNA and protein expressions. Under persistent oxidative stress the formation of 8(S/R)-hydroxy-11(S),12S-trans-epoxyeicosa-5Z,9E,14Z-trienoic acid and the 8(S/R)-hydroxy-11(S),12S-trans-epoxyeicosa-5Z,9E,14Z-trienoic acid-induced upregulation of PHGPx constitute a compensatory defense response to protect the vitality and functionality of the cell)

Dong, C.J.; Yang, X.D.; Liu, J.Y. Enzymatic properties of a recombinant phospholipid hydroperoxide glutathione peroxidase from Momordica charantia and its complementation function in yeast (2009), Biochemistry (Moscow), 74, 502-508.
Organisms: Momordica charantia
Protein: PHGPX (Q8W259)
Natural substrates and products: glutathione + a lipid hydroperoxide -> glutathione disulfide + lipid + H2O
Substrates and products: glutathione + H2O2 -> ?; glutathione + phosphatidylcholine hydroperoxide -> ?; glutathione + tert-butyl-hydroperoxide -> ?
Cofactors: glutathione
Metals and ions: selenium
KM: 0.01113 mM for phosphatidylcholine hydroperoxide (apparent KM); 0.6383 mM for H2O2 (apparent KM); 2.932 mM for tert-butyl-hydroperoxide (apparent KM)
Subunits: monomer
Molecular weight: 22500 Da (His6-McPHGPx fusion protein, determined by SDS-PAGE)
pH optimum: 9 (activity assay)
pH range: 8-10.5
Temperature optimum: 40 °C (activity assay)
Temperature range: 30-50 °C
Cloning: into the vector pET-28a+ for expression in Escherichia coli BL21DE3 cells, into the vector YEpGAP112 for a functional complementation test in yeast
Purification: by nickel affinity chromatography
Names used: McPHGPx; phospholipid hydroperoxide glutathione peroxidase

Conrad, M. Transgenic mouse models for the vital selenoenzymes cytosolic thioredoxin reductase, mitochondrial thioredoxin reductase and glutathione peroxidase 4 (2009), Biochim. Biophys. Acta, 1790, 1575-1585.
Organisms: Mus musculus
Natural substrates and products: glutathione + a lipid hydroperoxide -> glutathione disulfide + lipid + H2O
Substrates and products: preferred substrates are found to be hydroperoxide groups of phosphatidylcholine and on cumene and t-butyl hydroperoxides
Cofactors: glutathione
Metals and ions: selenium
Localisation: cytosol; mitochondrion; nucleus
Source tissue: embryo; MEF cell; spermatozoon; testis
Subunits: monomer
Molecular weight: 20000 Da
Names used: glutathione peroxidase 4; GPx4; PHGPX; phospholipid hydroperoxide glutathione peroxidase

Bae, Y.; Cai, G.; Kim, S.; Zo, Y.; Kong, Y. Modular evolution of glutathione peroxidase genes in association with different biochemical properties of their encoded proteins in invertebrate animals (2009), BMC Evol. Biol., 9, 72.
Organisms: animal
Protein: invertebrate animals, the GPx genes are isolated from various platyhelminths via in silico screening
Natural substrates and products: glutathione + a lipid hydroperoxide -> glutathione disulfide + lipid + H2O
Cofactors: glutathione
Application: comparative analysis of invertebrate GPx genes provides information evidence to support the modular pathways of GPx evolution, which have been accompanied with sporadic expansion-deletion and exon-intron remodeling, the study would be beneficial to get detailed insights into the complex GPx evolution, and to understand the molecular basis of the specialized physiological implications of the antioxidant system in their respective organisms
Names used: PHGPX; phospholipid hydroperoxide glutathione peroxidase

Hu, Z.; Lee, K.S.; Choo, Y.M.; Yoon, H.J.; Kim, I.; Wei, Y.D.; Gui, Z.Z.; Zhang, G.Z.; Sohn, H.D.; Jin, B.R. Molecular characterization of a phospholipid-hydroperoxide glutathione peroxidase from the bumblebee Bombus ignitus (2010), Comp. Biochem. Physiol. B, 155, 54-61.
Organisms: Bombus ignitus
Protein: PHGPx (C3VVL8)
Natural substrates and products: glutathione + a lipid hydroperoxide -> glutathione disulfide + lipid + H2O
Substrates and products: glutathione + H2O2 -> ? (activity assay); glutathione + phosphatidylcholine hydroperoxide -> ? (activity assay)
Cofactors: glutathione
Metals and ions: selenium
KM: 0.0002353 mM for phosphatidylcholine hydroperoxide (apparent KM); 0.0008656 mM for H2O2 (apparent KM)
Expression: up-regulated (Bi-PHGPx transcripts are up-regulated by stresses, such as wounding, H2O2 exposure, external temperature shock, and starvation)
Source tissue: epidermis; fat body (extraction of genomic DNA); hemolymph; midgut; muscle; whole body (cDNA library)
Molecular weight: 19000 Da (determined by SDS-PAGE)
pH optimum: 6.5; 7.5 (activity assay)
pH range: 4-11
Temperature optimum: 30 °C
Thermal stability: 40 °C (thermal stability shows that the activity is significantly decreased when the temperature is higher than 40°C)
Cloning: the baculovirus expression vector system, using the Autographa californica nucleopolyhedrovirus and the Sf9 insect cell line, is used to produce recombinant Bi-PHGPx proteins, the cDNA fragment containing the full-length open reading frame is inserted into the transfer vector pBAC1
Purification: using a HisTrap column
Names used: Bi-PHGPx; GPx4; PHGPX; phospholipid-hydroperoxide glutathione peroxidase

Hermesz, E.; Ferencz, A. Identification of two phospholipid hydroperoxide glutathione peroxidase (gpx4) genes in common carp (2009), Comp. Biochem. Physiol. C, 150, 101-106.
Organisms: Cyprinus carpio
Natural substrates and products: glutathione + a lipid hydroperoxide -> glutathione disulfide + lipid + H2O
Cofactors: glutathione
Metals and ions: selenium
Expression: down-regulated (10 mg/l Cd2+ down-regulates gpx4b in liver and olfactory lobe tissues); down-regulated (in the liver of the carp exposed to 7°C temperature drop, the gpx4a gene is down-regulated as early as 1 h after cold shock to 75%); up-regulated (in liver direct exposure to low temperature increases the transcription of gpx4b by 2.5fold)
Source tissue: brain; cerebellum; heart; kidney; liver; midbrain; muscle; olfactory lobe
Subunits: monomer
Cloning: for sequencing
Names used: GPx4A; GPx4B; phospholipid hydroperoxide glutathione peroxidase A; phospholipid hydroperoxide glutathione peroxidase B

Kadota, Y.; Suzuki, S.; Ideta, S.; Fukinbara, Y.; Kawakami, T.; Imai, H.; Nakagawa, Y.; Sato, M. Enhanced metallothionein gene expression induced by mitochondrial oxidative stress is reduced in phospholipid hydroperoxide glutathione peroxidase-overexpressed cells (2009), Eur. J. Pharmacol., 626, 166-170.
Organisms: Rattus norvegicus
Natural substrates and products: glutathione + a lipid hydroperoxide -> glutathione disulfide + lipid + H2O
Cofactors: glutathione
Localisation: mitochondrion
Source tissue: RBL-2H3 cell (PHGPx-overexpressed cell)
Names used: PHGPX; phospholipid hydroperoxide glutathione peroxidase

Chen, H.; Lin, C.; Ken, C.; Wen, L.; Lin, C. Putative phospholipid hydroperoxide glutathione peroxidase from Antrodia camphorata (2009), Food Chem., 115, 476-482.
Organisms: Taiwanofungus camphoratus
Protein: B8K1J5
Substrates and products: PHGPx is an antioxidant enzyme that can reduce peroxidized phospholipids produced in cell membranes
Cofactors: glutathione
Source tissue: fruit body
Subunits: monomer
Molecular weight: 18000 Da (His6-tagged fusion protein, determined by SDS-PAGE)
pH optimum: 9
Temperature optimum: 23 °C (activity assay at room temperature, ferrithiocyanate assay)
Cloning: into the vector pYEX-S1 for transformation into Saccharomyces cerevisiae cells
Purification: by Ni2+-nitrilotriacetic acid Sepharose
Names used: AC-PHGPx; phospholipid hydroperoxide glutathione peroxidase

Guo, Z.; Ran, Q.; Roberts, L.J.; Zhou, L.; Richardson, A.; Sharan, C.; Wu, D.; Yang, H. Suppression of atherogenesis by overexpression of glutathione peroxidase-4 in apolipoprotein E-deficient mice (2008), Free Radic. Biol. Med., 44, 343-352.
Organisms: Homo sapiens
Natural substrates and products: glutathione + a lipid hydroperoxide -> glutathione disulfide + lipid + H2O
Substrates and products: glutathione + phosphatidylcholine hydroperoxide -> ? (activity assay); GPx4 can react with H2O2 and a wide range of lipid hydroperoxides including oxidized phospholipids and cholesterol hydroperoxides
Cofactors: glutathione
Metals and ions: selenium
Source tissue: aorta (transgenic mouse)
Subunits: monomer
Molecular weight: 21000 Da (20 to 22 kDa)
pH optimum: 7.4 (activity assay)
Cloning: transgenic mice overexpressing human GPx4 are generated
Application: medicine (overexpression of GPx4 inhibits the development of atherosclerosis by decreasing lipid peroxidation and inhibiting the sensitivity of vascular cells to oxidized lipids)
Names used: glutathione peroxidase-4; GPx4

Li, T.; Yang, X.; Liu, J. Tissue and induction expression profiles of rice phospholipid hydroperoxide glutathione peroxidase at protein level (2009), Prog. Biochem. Biophys., 36, 77-82.
Organisms: Oryza sativa
Substrates and products: reduces lipid hydroperoxides in biomembranes
Cofactors: glutathione
Activators (+): H2O2; NaCl
Expression: up-regulated (expression in rice seedlings can be markedly induced by H2O2 and NaCl)
Source tissue: flag leaf; leaf; seedling; shoot
Names used: OsPHGPx; PHGPX; phospholipid hydroperoxide glutathione peroxidase

Kernstock, R.M.; Girotti, A.W. New strategies for the isolation and activity determination of naturally occurring type-4 glutathione peroxidase (2008), Protein Expr. Purif., 62, 216-222.
Organisms: Rattus norvegicus
Substrates and products: glutathione + 3beta-hydroxycholest-5-ene-7alpha-hydroperoxide -> cholest-5-ene-3beta,7alpha-diol + ?; glutathione + cumene hydroperoxide -> ?; glutathione + L-alpha-phosphatidylcholine hydroperoxide -> ?
Specific activity: 0.051 µmol/min/mg (enzyme from tissue lysate, using L-alpha-phosphatidylcholine hydroperoxide as peroxide substrate, at 37°C); 21.5 µmol/min/mg (enzyme after 422fold purification, using L-alpha-phosphatidylcholine hydroperoxide as peroxide substrate, at 37°C)
Source tissue: testis
Molecular weight: 20000 Da (SDS-PAGE)
Purification: ammonium sulfate precipitation, DEAE-Sepharose column chromatography, Sephadex G-50 gel filtration, and HiTrap SP column chromatography
Names used: GPx4; phospholipid hydroperoxide glutathione peroxidase; type-4 glutathione peroxidase